Text mining of the figure suggests these Homo sapiens genes: RAC1, CDC42, RHOA, PAK3, PAK2, PAK1, FMNL1, DAAM1

Caption: Canonical Rho GTPase signaling motifs regulate actin cytoskeletal dynamics. G Protein-Coupled Receptors (GPCRs), growth factor receptors, and integrin receptors directly activate upstream Src-family kinases and other non-receptor tyrosine kinases, PI3K-Akt signaling, other phosphoinositide kinase and phosphatases, Ras, and other signaling pathways that modulate Rho-directed guanine nucleotide exchange factors (GEFs). These, along with the GTPase-activating proteins (GAPs) and guanine nucleotide dissociation inhibitors (GDIs) directly regulate Rho GTPases, with GEFs promoting GTPase activation, and GAPs and GDIs promoting inactivation and preventing activation, respectively. Rac1 directly activates the WAVE-Arp2/3 and PAK-LIMK-Cofilin, as well as activating the formins, FHOD1 and FMNL1: these pathways promote lamellipodium formation, initial adhesion signaling, and broadly protrusive actin dynamics. Similarly, Cdc42 activates the WASP/N-WASP-Arp2/3 and PAK-LIMK-Cofilin pathway, as well as activating the formins, mDia2 and DAAM1: these pathways also contribute to protrusive actin dynamics and filopodium formation. RhoA activates the ROCK-LIMK-Cofilin and ROCK-MLC pathway, as well as activating the formins, mDia1 and 2 and DAAM1: these pathways promote late integrin adhesion and maturation, as well as promoting stress fibers and contractility. Cofilin is also dynamically regulated by the phosphatases, Slingshot and Chronophin.
Paper: Viral exploitation of actin: force-generation and scaffolding functions in viral infection. Mark Spear, et al. Virol Sin. ;29(3):139-147. PMC4373664, F1
Pathway figure: Canonical Rho GTPase signaling motifs regulate actin cytoskeletal dynamics
